nonaprenyl diphosphate biosynthesis I (MetaCyc pathway; reactions matched in BKMS-react)

- all-trans-nonaprenyl diphosphate synthase [geranyl-diphosphate specific] (EC 2.5.1.84); (2E,6E)-farnesyl-diphosphate all-trans-nonaprenyl diphosphate synthase (EC 2.5.1.B14): geranyl diphosphate + 7 isopentenyl diphosphate = 7 diphosphate + all-trans-nonaprenyl diphosphate
   note: 7-step reaction   see R02003+R02061+R07475+R05613+R05612+R05611+R07267; natural substrates
   ids: KEGG R09250; MetaCyc TRANS-OCTAPRENYLTRANSTRANSFERASE-RXN; BRENDA BR49314
Gene names in square brackets are Swiss-Prot proteins with that EC number.